iE2348C_1286: Threonine and Lysine Metabolism
Organism: Escherichia coli O127:H6 str. E2348/69
19 reactions and 19 genes.

1. Aspartate kinase (ASPK), EC 2.7.2.4
   L-Aspartate + ATP ⇌ 4-Phospho-L-aspartate + ADP  (cytosol)
   Genes: E2348C_RS00010 or E2348C_RS22795 or E2348C_RS23365

2. Aspartate-semialdehyde dehydrogenase (ASAD), EC 1.2.1.11
   L-Aspartate 4-semialdehyde + Nicotinamide adenine dinucleotide phosphate + Phosphate ⇌ 4-Phospho-L-aspartate + H+ + Nicotinamide adenine dinucleotide phosphate - reduced  (cytosol)
   Genes: E2348C_RS19740

3. L-allo-threonine dehydrogenase (ATHRDHr), EC 1.1.1.381
   L-Allo-threonine + Nicotinamide adenine dinucleotide phosphate ⇌ L-2-Amino-3-oxobutanoate + H+ + Nicotinamide adenine dinucleotide phosphate - reduced  (cytosol)
   Genes: E2348C_RS08890

4. L-2-amino-3-oxobutanoate decarboxylation (spontaneous) (AOBUTDs), EC 1.1.1.381
   L-2-Amino-3-oxobutanoate + H+ → Aminoacetone + CO2  (cytosol)
   Genes: none (spontaneous)

5. Aminopropanol dehydrogenase reversible (APPLDHr), EC 2.3.1.37, 1.1.1.75
   Aminoacetone + H+ + Nicotinamide adenine dinucleotide - reduced ⇌ 1-Aminopropan-2-ol + Nicotinamide adenine dinucleotide  (cytosol)
   Genes: gldA

6. Homoserine dehydrogenase (NADPH) (HSDy), EC 1.1.1.3
   L-Homoserine + Nicotinamide adenine dinucleotide phosphate ⇌ L-Aspartate 4-semialdehyde + H+ + Nicotinamide adenine dinucleotide phosphate - reduced  (cytosol)
   Genes: E2348C_RS22795 or E2348C_RS00010

7. Dihydrodipicolinate synthase (DHDPS)
   L-Aspartate 4-semialdehyde + Pyruvate → 2,3-Dihydrodipicolinate + 2 H2O + H+  (cytosol)
   Genes: E2348C_RS14550

8. Dihydrodipicolinate reductase (NADPH) (DHDPRy), EC 1.3.1.26
   2,3-Dihydrodipicolinate + H+ + Nicotinamide adenine dinucleotide phosphate - reduced → Nicotinamide adenine dinucleotide phosphate + 2,3,4,5-Tetrahydrodipicolinate  (cytosol)
   Genes: E2348C_RS00155

9. Tetrahydrodipicolinate succinylase (THDPS), EC 2.3.1.117
   H2O + Succinyl-CoA + 2,3,4,5-Tetrahydrodipicolinate → Coenzyme A + N-Succinyl-2-L-amino-6-oxoheptanedioate  (cytosol)
   Genes: E2348C_RS00880

10. Succinyldiaminopimelate transaminase (SDPTA), EC 2.6.1.17
   2-Oxoglutarate + N-Succinyl-LL-2,6-diaminoheptanedioate ⇌ L-Glutamate + N-Succinyl-2-L-amino-6-oxoheptanedioate  (cytosol)
   Genes: E2348C_RS19380

11. Homoserine kinase (HSK), EC 2.7.1.39
   ATP + L-Homoserine → ADP + H+ + O-Phospho-L-homoserine  (cytosol)
   Genes: E2348C_RS00015

12. Threonine synthase (THRS), EC 4.2.3.1
   H2O + O-Phospho-L-homoserine → Phosphate + L-Threonine  (cytosol)
   Genes: E2348C_RS00020

13. Threonine aldolase (THRA), EC 4.1.2.5, 4.1.2.48
   L-Threonine → Acetaldehyde + Glycine  (cytosol)
   Genes: E2348C_RS15145 or E2348C_RS04610

14. Phospho-L-threonine phosphatase (periplasmic) (PTHRpp), EC 3.1.3
   H2O + L-Threonine O-3-phosphate → Phosphate + L-Threonine  (periplasm)
   Genes: E2348C_RS23575

15. Succinyl-diaminopimelate desuccinylase (SDPDS), EC 3.5.1.18
   H2O + N-Succinyl-LL-2,6-diaminoheptanedioate → LL-2,6-Diaminoheptanedioate + Succinate  (cytosol)
   Genes: E2348C_RS14510

16. Diaminopimelate epimerase (DAPE), EC 5.1.1.7
   LL-2,6-Diaminoheptanedioate ⇌ Meso-2,6-Diaminoheptanedioate  (cytosol)
   Genes: E2348C_RS22050

17. Diaminopimelate decarboxylase (DAPDC), EC 4.1.1.20
   Meso-2,6-Diaminoheptanedioate + H+ → CO2 + L-Lysine  (cytosol)
   Genes: E2348C_RS16675

18. Lysine decarboxylase (LYSDC), EC 4.1.1.18
   H+ + L-Lysine → 1,5-Diaminopentane + CO2  (cytosol)
   Genes: E2348C_RS00985

19. L-allo-Threonine Aldolase (THRA2)
   L-Allo-threonine → Acetaldehyde + Glycine  (cytosol)
   Genes: E2348C_RS15145 or E2348C_RS04610